MNXR179666: R_Bc19

Reaction: L-Proline_biomass + a tRNAPro = L-Prolyl-tRNA(Pro)
Not balanced or not checked.
Compounds:
- L-Proline_biomass (MNXM527808; seedM:cpd29812)
- a tRNAPro (MNXM90667; metacycM:PRO-tRNAs), C28H34N11O21P3*, charge -3, SMILES [*]OP(=O)([O-])OC[C@H]1O[C@@H](N2C=CC(N)=NC2=O)[C@H](O)[C@@H]1OP(=O)([O-])OC[C@H]1O[C@@H](N2C=CC(N)=NC2=O)[C@H](O)[C@@H]1OP(=O)([O-])OC[C@H]1O[C@@H](N2C=NC3=C(N)N=CN=C32)[C@H](O)[C@@H]1O
- L-Prolyl-tRNA(Pro) (MNXM732984; seedM:cpd12164)

The same reaction in each source database:
- ModelSEED rxn31126 (R_Bc19): L-Prolyl-tRNA(Pro) = tRNA(Pro) + L-Proline_biomass
